Organism: Rattus norvegicus

Receptors in cell-cell communication lists:
- Erbb3 (Receptor tyrosine-protein kinase erbB-3): listed by ConnectomeDB2025; PMID 9168114, 9168115
- Erbb4 (Receptor tyrosine-protein kinase erbB-4): listed by ConnectomeDB2025; PMID 9168114, 9168115

Ligand: Nrg2
Protein name: Pro-neuregulin-2, membrane-bound isoform